MIR6722 (Homo sapiens): relations recorded in Comparative Toxicogenomics Database

MIR6722 is affected by cyclosporin A [PMID 27989131].